microRNA: hsa-miR-802
Species: Homo sapiens
Database: DIANA-TarBase

Experimentally supported targets (64):
ABL2, AMPD3, AP1G1, ARPC2, C1orf198, CCDC117, CD47, CDC23, CHAMP1, COL5A1, COPB2, DICER1, DPM1, DST, E2F7, FAF2, FN1, FST, G3BP2, GAPVD1, GMPS, GORASP2, GTF2E2, HNRNPH3, HNRNPU,
IGFBP4, IREB2, IST1, ITPRID2, KLHDC3, LAMC1, LATS2, LPAR1, LRIG1, LZTFL1, MCL1, NHLRC2, NRAS, NSD1, NTN4, NUDT21, PGK1, PPP2CB, PTBP3, PTCD3, PTPRG, PTX3, RAD23B, RALGPS2, RGMB,
RIF1, RNF20, SELENOI, SLC1A5, SLC2A3, SOD2, TAOK1, TARBP1, TPP2, TRAF3, TSHZ3, WDR82, ZCCHC9, ZNF675
